Curated chemical-gene interactions, Comparative Toxicogenomics Database
Organism: Homo sapiens

The compound results in decreased expression of mRNA:
- AIFM3, ARFGAP2, ASXL2, C2orf66, CLDN15, DAZAP1, E4F1, ERP27, FAAP100, H2BC10, HAGHL, LRP12, MYO15B, SLC12A7, SLC25A34, SPNS3, TMEM234, VN1R4, ZNF335 (PMID 21854004)
- JAG1 (PMID 22989670)

The compound results in increased expression of mRNA:
- GIMAP6, ITSN2, NIPAL4, PHF2, PTGR1 (PMID 21854004)
- C3, NRIP1 (PMID 22989670)

The compound results in decreased activity of protein:
- SULT1A1, SULT1A3, SULT1E1 (PMID 14570759)

The compound results in increased activity of protein:
- NR1I3 (PMID 28927721)

Interactions in context:
- 3-(6-isobutyl-9-methoxy-1,4-dioxo-1,2,3,4,6,7,12,12a-octahydropyrazino(1',2'-1,6)pyrido(3,4-b)indol-3-yl)propionic acid tert-butyl ester inhibits the reaction [ABCG2 protein results in increased secretion of the compound metabolite] (PMID 24140465)
- ABCG2 protein results in increased secretion of the compound metabolite (PMID 24140465)
- the compound binds to and results in decreased activity of AR protein (PMID 27436773)
- the compound inhibits the reaction [[6-fluorotestosterone co-treated with Norgestrel] binds to and results in increased activity of AR protein] (PMID 33049310)
- the compound inhibits the reaction [Metribolone results in increased activity of AR protein] (PMID 18324785)
- CYP1A1 gene polymorphism results in decreased secretion of the compound (PMID 21787681)
- the compound binds to and results in increased activity of ESR1 protein (PMID 33049310)
- the compound binds to and results in increased activity of ESR2 protein (PMID 33049310)
- the compound inhibits the reaction [ESR2 protein binds to Estradiol] (PMID 22989670)
- ESR2 protein binds to the compound (PMID 22989670)
- [Polycyclic Aromatic Hydrocarbons results in increased abundance of the compound] which results in decreased expression of FOXP3 mRNA (PMID 30951957)
- [Polycyclic Aromatic Hydrocarbons results in increased abundance of the compound] which results in increased expression of FST protein (PMID 31228248)
- GSTM1 gene polymorphism results in decreased secretion of the compound (PMID 21787681)
- GSTP1 gene polymorphism results in decreased secretion of the compound (PMID 21787681)
- [Polycyclic Aromatic Hydrocarbons results in increased abundance of the compound] which results in increased expression of HSPB1 protein (PMID 31228248)
- [Polycyclic Aromatic Hydrocarbons results in increased abundance of the compound] which results in increased expression of IL16 protein (PMID 31228248)
- the compound binds to and results in increased activity of NR1I2 protein (PMID 33049310)
- the compound inhibits the reaction [Progesterone binds to PGR protein] (PMID 9144411)
- [Progesterone co-treated with the compound] results in decreased expression of PGR mRNA (PMID 9144411)
- the compound binds to and results in increased activity of PPARG protein (PMID 33049310)
- acetonitrile inhibits the reaction [SULT1A1 protein results in increased sulfation of the compound] (PMID 14570759)
- Dimethylformamide inhibits the reaction [SULT1A1 protein results in increased sulfation of the compound] (PMID 14570759)
- Dimethyl Sulfoxide inhibits the reaction [SULT1A1 protein results in increased sulfation of the compound] (PMID 14570759)
- Ethanol inhibits the reaction [SULT1A1 protein results in increased sulfation of the compound] (PMID 14570759)
- Ethanol promotes the reaction [the compound results in decreased activity of SULT1A1 protein] (PMID 14570759)
- Methanol inhibits the reaction [SULT1A1 protein results in increased sulfation of the compound] (PMID 14570759)
- SULT1A1 protein results in increased metabolism of the compound (PMID 24140465)
- SULT1A1 protein results in increased sulfation of the compound (PMID 14570759)
- SULT1A2 protein results in increased metabolism of the compound (PMID 24140465)
- Dimethylformamide inhibits the reaction [SULT1A3 protein results in increased sulfation of the compound] (PMID 14570759)
- Ethanol inhibits the reaction [SULT1A3 protein results in increased sulfation of the compound] (PMID 14570759)
- Ethanol promotes the reaction [the compound results in decreased activity of SULT1A3 protein] (PMID 14570759)
- SULT1A3 protein results in increased metabolism of the compound (PMID 24140465)
- SULT1A3 protein results in increased sulfation of the compound (PMID 14570759)
- SULT1B1 protein results in increased metabolism of the compound (PMID 24140465)
- acetonitrile promotes the reaction [SULT1E1 protein results in increased sulfation of the compound] (PMID 14570759)
- Ethanol inhibits the reaction [SULT1E1 protein results in increased sulfation of the compound] (PMID 14570759)
- Ethanol promotes the reaction [the compound results in decreased activity of SULT1E1 protein] (PMID 14570759)
- SULT1E1 protein results in increased sulfation of the compound (PMID 14570759, 16914110)
- Dimethylformamide inhibits the reaction [SULT2A1 protein results in increased sulfation of the compound] (PMID 14570759)
- Ethanol inhibits the reaction [SULT2A1 protein results in increased sulfation of the compound] (PMID 14570759)
- Ethanol promotes the reaction [the compound results in decreased activity of SULT2A1 protein] (PMID 14570759)
- [Polycyclic Aromatic Hydrocarbons results in increased abundance of the compound] which results in decreased expression of TGFB1 mRNA (PMID 30951957)
- the compound binds to and results in increased activity of THRA protein (PMID 33049310)
- UGT1A1 protein results in increased glucuronidation of the compound (PMID 15802387)
- UGT1A10 protein results in increased glucuronidation of the compound (PMID 15802387)
- UGT1A3 protein results in increased glucuronidation of the compound (PMID 15802387)
- UGT1A4 protein results in increased glucuronidation of the compound (PMID 15802387)
- UGT1A6 protein results in increased glucuronidation of the compound (PMID 15802387)
- UGT1A7 protein results in increased glucuronidation of the compound (PMID 15802387)
- UGT1A8 protein results in increased glucuronidation of the compound (PMID 15802387)
- UGT1A9 protein results in increased glucuronidation of the compound (PMID 15802387)
- UGT2A1 protein results in increased glucuronidation of the compound (PMID 21164388)

Effects on cell and tissue processes:
- the compound results in increased cellular response to DNA damage stimulus, in Blood (PMID 22198330)
- [Polycyclic Aromatic Hydrocarbons results in increased abundance of the compound] which results in decreased cognition (PMID 26849365)
- the compound affects developmental process involved in reproduction, in Body Regions (PMID 32832841)
- the compound affects DNA methylation, in Blood, Leukocytes (PMID 29906262)
- the compound results in decreased gene expression, in Plasma (PMID 26758679)
- the compound results in increased gene expression, in Plasma (PMID 26758679)
- [Polycyclic Aromatic Hydrocarbons results in increased abundance of the compound] which affects host-mediated regulation of oral microbiota composition, in Pharynx (PMID 33972693)
- [Vehicle Emissions results in increased abundance of the compound] which affects micronucleus organization, in Blood, Lymphocytes (PMID 25370840)
- [[Coke results in increased abundance of Air Pollutants, Occupational] which results in increased abundance of the compound] which affects regulation of DNA methylation, in Blood (PMID 29412867)
- [[Polycyclic Aromatic Hydrocarbons results in increased abundance of the compound] which affects regulation of purine nucleobase metabolic process] which results in increased abundance of 7-methylguanine, in Urine (PMID 33972693)
- the compound results in decreased respiratory system process, in Lung (PMID 26636906)

Compound: 1-hydroxypyrene (MeSH C033146)
